Organism: Dehalococcoides mccartyi (strain ATCC BAA-2266 / KCTC 15142 / 195) (Dehalococcoides ethenogenes (strain 195))

Sub-pathway: UDP from UMP (UMPK route)
Step 1 of 1: Uridylate kinase, gene pyrH (DET0375), UniProt Q3Z9H8, EC 2.7.4.22
  UMP + ATP = UDP + ADP [RHEA:24400]
  Regulation: Allosterically activated by GTP. Inhibited by UTP.
  Location: Cytoplasm
  Evidence for the pathway: by sequence model

Sub-pathway: CTP from UDP
Step 2 of 2: CTP synthase, gene pyrG (DET1410), UniProt Q3Z6N1, EC 6.3.4.2
  UTP + L-glutamine + ATP + H2O = CTP + L-glutamate + ADP + phosphate + 2 H(+) [RHEA:26426]
  L-glutamine + H2O = L-glutamate + NH4(+) [RHEA:15889]
  UTP + NH4(+) + ATP = CTP + ADP + phosphate + 2 H(+) [RHEA:16597]
  Regulation: Allosterically activated by GTP, when glutamine is the substrate; GTP has no effect on the reaction when ammonia is the substrate. The allosteric effector GTP functions by stabilizing the protein conformation that binds the tetrahedral intermediate(s) formed during glutamine hydrolysis. Inhibited by the product CTP, via allosteric rather than competitive inhibition.
  Function: Catalyzes the ATP-dependent amination of UTP to CTP with either L-glutamine or ammonia as the source of nitrogen. Regulates intracellular CTP levels through interactions with the four ribonucleotide triphosphates.
  Evidence for the pathway: by sequence model

Pathway: CTP biosynthesis via de novo pathway (pyrimidine metabolism) in Dehalococcoides mccartyi (strain ATCC BAA-2266 / KCTC 15142 / 195) (Dehalococcoides ethenogenes (strain 195)).
